Curated chemical-gene interactions, Comparative Toxicogenomics Database
Organism: Calyptocephallela gayi

Effects on cell and tissue processes:
- [the compound co-treated with citronellal co-treated with geraniol] results in decreased calcium-activated potassium channel activity, in Olfactory Receptor Neurons, Cells, Cultured (PMID 10600760)
- [[the compound co-treated with citronellal co-treated with geraniol] results in increased ligand-gated monoatomic ion channel activity] which results in increased detection of chemical stimulus involved in sensory perception, in Olfactory Receptor Neurons, Cells, Cultured (PMID 10600760)
- [the compound co-treated with citronellal co-treated with geraniol] results in increased ligand-gated monoatomic ion channel activity, in Olfactory Receptor Neurons, Cells, Cultured (PMID 10600760)
- [the compound co-treated with citronellal co-treated with geraniol] results in increased negative regulation of delayed rectifier potassium channel activity, in Olfactory Receptor Neurons, Cells, Cultured (PMID 10600760)
- [[the compound co-treated with citronellal co-treated with geraniol] results in decreased voltage-gated monoatomic ion channel activity] which results in increased negative regulation of monoatomic ion transmembrane transport, in Olfactory Receptor Neurons, Cells, Cultured (PMID 10600760)
- [the compound co-treated with citronellal co-treated with geraniol] results in increased negative regulation of voltage-gated calcium channel activity, in Olfactory Receptor Neurons, Cells, Cultured (PMID 10600760)
- [the compound co-treated with citronellal co-treated with geraniol] results in increased negative regulation of voltage-gated sodium channel activity, in Olfactory Receptor Neurons, Cells, Cultured (PMID 10600760)
- [the compound co-treated with citronellal co-treated with geraniol] results in decreased voltage-gated monoatomic ion channel activity, in Olfactory Receptor Neurons, Cells, Cultured (PMID 10600760)

Compound: citralva (MeSH C054764)
